MetaCyc pathway: UDP-α-D-glucose biosynthesis I

4 reactions in ModelSEED biochemistry, ordered through shared intermediates.

1. rxn00213 | UTP:alpha-D-glucose-1-phosphate uridylyltransferase | UTP + H+ + Glucose-1-phosphate <=> PPi + UDP-glucose | EC 2.7.7.9; dG'0 0.7 +/- 0.4 kcal/mol (openTECR)
2. rxn00704 | alpha-D-Glucose 1-phosphate 1,6-phosphomutase | Glucose-1-phosphate <=> D-glucose-6-phosphate | EC 5.4.2.2, 5.4.2.5; dG'0 -1.7 +/- 0.6 kcal/mol (openTECR)
3. rxn19777 | UDPG pyrophosphorylase | UTP + H+ + Glucose-1-phosphate <=> PPi + UDP-GLUCOSE | EC 2.7.7.9; dG'0 0.7 +/- 0.4 kcal/mol (openTECR)
4. rxn20583 | phosphoglucose mutase | Glucose-1-phosphate <=> alpha-D-Glucose 6-phosphate | EC 5.4.2.2; dG'0 -1.7 +/- 0.6 kcal/mol (openTECR)

Classes: Sucrose Biosynthesis; Sucrose Degradation; Ascorbate Biosynthesis; UDP-sugar Biosynthesis; Sugar Nucleotide Biosynthesis; Sugar Degradation; Sugar Biosynthesis; Vitamin Biosynthesis; Carbohydrate Degradation; Carbohydrate Biosynthesis; Cofactor, Prosthetic Group, Electron Carrier, and Vitamin Biosynthesis; Degradation/Utilization/Assimilation

Contained in: sucrose degradation II (sucrose synthase); L-ascorbate biosynthesis V; superpathway of UDP-glucose-derived O-antigen building blocks biosynthesis; sucrose biosynthesis I (from photosynthesis); sucrose biosynthesis II; colanic acid building blocks biosynthesis; superpathway of anaerobic sucrose degradation